GCNT3 (Homo sapiens): relations recorded in Comparative Toxicogenomics Database
Gene-to-gene relations here were derived automatically, often by joining two papers through a shared chemical. They need not mean that one gene acts on the other.

GCNT3 has its expression controlled by PPARA [PMID 19710929].
GCNT3 is affected by 17beta-estradiol [PMID 20106945, 31614463]; 2,3,7,8-tetrachlorodibenzodioxine [PMID 20106945, 21632981, 26198647, 26238291]; Arsenic Trioxide [PMID 21461292]; BKM120 [PMID 36139627]; CGP 52608 [PMID 28238834]; Copper [PMID 20971185]; Ethyl acrylate [PMID 26198647]; N-Nitrosopyrrolidine [PMID 32234424]; N-nitrosodimethylamine [PMID 17547211, 26198647]; O-methyleugenol [PMID 32234424]; Resveratrol [PMID 23557933]; S-(1,2-dichlorovinyl)-L-cysteine [PMID 35811015]; adefovir pivoxil [PMID 25596134]; aflatoxin B1 [PMID 23630614, 25378103, 27153756, 33354967]; antimony(0) [PMID 17547211]; azathioprine [PMID 22623647, 26198647]; benzo[a]pyrene [PMID 19737606, 20106945, 21632981, 22316170, 26198647, 26238291 and 2 more]; beta-naphthoflavone [PMID 19737606]; bisphenol A [PMID 30903817]; cadmium dichloride [PMID 25596134]; calcitriol [PMID 16002434]; chloroacetaldehyde [PMID 25596134]; cidofovir anhydrous [PMID 25596134]; cisplatin [PMID 27392435]; copper(II) sulfate [PMID 19549813].
GCNT3 is affected by cyclosporin A [PMID 20106945, 21632981, 25562108, 25596134, 27989131]; cylindrospermopsin [PMID 24921660]; diazinon [PMID 26198647]; diethyl maleate [PMID 33545341]; diethylstilbestrol [PMID 26198647]; dioxygen [PMID 25596134]; dipotassium bis[mu-tartrato(4-)]diantimonate(2-) trihydrate [PMID 17547211]; disodium selenite [PMID 18175754]; fenofibrate [PMID 25596134]; fonofos [PMID 22847954]; hydrogen peroxide [PMID 20044591, 23410634]; ibuprofen [PMID 25596134]; isotretinoin [PMID 18769122]; leflunomide [PMID 28988120]; menadione [PMID 23410634]; metformin [PMID 25596134]; nickel dichloride [PMID 17547211]; ochratoxin A [PMID 30559759]; para-Cresidine [PMID 26198647]; paracetamol [PMID 21420995, 22230336, 29067470]; parathion [PMID 22847954]; phorbol 13-acetate 12-myristate [PMID 26198647]; pirinixic acid [PMID 19710929]; potassium bromate [PMID 30559759]; quercetin [PMID 21632981].
GCNT3 is affected by reserpine [PMID 26198647]; silicon dioxide [PMID 25351596]; sotorasib [PMID 36139627]; sulforaphane [PMID 31838189]; temozolomide [PMID 31758290]; terbufos [PMID 22847954]; tert-butyl hydroperoxide [PMID 23410634]; trametinib [PMID 36139627]; tris(2-butoxyethyl) phosphate [PMID 29024780]; valproic acid [PMID 29154799]; zoledronic acid [PMID 24714768, 25596134].
GCNT3 is in a complex with RORA.